MNXR148322: (6S)-6beta-hydroxyhyoscyamine,2-oxoglutarate:oxygen oxidoreductase (epoxide-forming)

Reaction: 2-oxoglutarate + (6S)-Hydroxyhyoscyamine + O2 = CO2 + succinate + scopolamine + H2O
Mass and charge balanced.
EC numbers: 1.14.20.13 (6beta-hydroxyhyoscyamine epoxidase)

The same reaction in each source database:
- KEGG R03737 ((6S)-6beta-hydroxyhyoscyamine,2-oxoglutarate:oxygen oxidoreductase (epoxide-forming)): (6S)-Hydroxyhyoscyamine + 2-Oxoglutarate + Oxygen <=> Scopolamine + Succinate + CO2 + H2O
